Lipoprotein biosynthesis (diacylglyceryl transfer) in Campylobacter jejuni subsp. jejuni serotype O:2 (strain ATCC 700819 / NCTC 11168)

Class: Protein modification

Member: Phosphatidylglycerol--prolipoprotein diacylglyceryl transferase, gene lgt (Cj0407), UniProt Q9PI98, EC 2.5.1.145
  L-cysteinyl-[prolipoprotein] + a 1,2-diacyl-sn-glycero-3-phospho-(1'-sn-glycerol) = an S-1,2-diacyl-sn-glyceryl-L-cysteinyl-[prolipoprotein] + sn-glycerol 1-phosphate + H(+) [RHEA:56712]
  Location: Cell inner membrane; Multi-pass membrane protein
  Function: Catalyzes the transfer of the diacylglyceryl group from phosphatidylglycerol to the sulfhydryl group of the N-terminal cysteine of a prolipoprotein, the first step in the formation of mature lipoproteins.
  Evidence for the pathway: by sequence model
